AFG3L1P (AFG3 ATPase family gene 3-like 1 (S. cerevisiae), pseudogene)
Signalling relations curated in SPIKE. Organism: Homo sapiens.

Upstream: ESR1 activates (+) AFG3L1P by transcription regulation [Wang 2004, PMID 14605097]